ATP:adenylylsulfate 3'-phosphotransferase
KEGG reaction R00509

[Equation]
ATP + Adenylyl sulfate <=> ADP + 3'-Phosphoadenylyl sulfate

[Compounds]
  ATP (C00002, C10H16N5O13P3)
  ADP (C00008, C10H15N5O10P2)
  3'-Phosphoadenylyl sulfate (C00053, C10H15N5O13P2S)
  Adenylyl sulfate (C00224, C10H14N5O10PS)

[Substrate-product pairs]
  ATP / ADP (RC00002)
  3'-Phosphoadenylyl sulfate / Adenylyl sulfate (RC00078)

[Pathways]
  Purine metabolism (map00230)
  Sulfur metabolism (map00920)
  Metabolic pathways (map01100)
  Microbial metabolism in diverse environments (map01120)
  Sulfur cycle (map01320)

[Modules]
  Assimilatory sulfate reduction, sulfate => H2S (M00176)

[Enzymes]
  adenylyl-sulfate kinase (EC 2.7.1.25)

[Orthologs]
  adenylylsulfate kinase (cysC, K00860): budding yeast MET14; Arabidopsis APK, APK3, AKN2, APK4; E. coli cysC
  bifunctional enzyme CysN/CysC (cysNC, K00955)
  3'-phosphoadenosine 5'-phosphosulfate synthase (PAPSS, K13811): human PAPSS2, PAPSS1; Arabidopsis APS2, APS1, APS3, APS4

[Cross-references]
  RHEA: 24155
